Pathway: dTTP biosynthesis
Organism: Mycobacteroides abscessus (strain ATCC 19977 / DSM 44196 / CCUG 20993 / CIP 104536 / JCM 13569 / NCTC 13031 / TMC 1543 / L948) (Mycobacterium abscessus)

Class: Pyrimidine metabolism

Member: Flavin-dependent thymidylate synthase, gene thyX (MAB_3085c), UniProt B1MD42, EC 2.1.1.148
  dUMP + (6R)-5,10-methylene-5,6,7,8-tetrahydrofolate + NADPH + H(+) = dTMP + (6S)-5,6,7,8-tetrahydrofolate + NADP(+) [RHEA:29043]
  Cofactors: FAD
  Function: Catalyzes the reductive methylation of 2'-deoxyuridine-5'-monophosphate (dUMP) to 2'-deoxythymidine-5'-monophosphate (dTMP) while utilizing 5,10-methylenetetrahydrofolate (mTHF) as the methyl donor, and NADPH and FADH(2) as the reductant.
  Evidence for the pathway: by sequence model
